(-)TAN-67
KEGG compound C20168

Properties
- Formula: C23H24N2O
- Exact mass: 344.1889
- Mol weight: 344.45

Comment
- (+)TAN-67

Cross-references
- PubChem: 163311911
